Olfr1245 (MGI:MGI:3031079)
Organism: Mus musculus
Type: Gene Ontology causal activity model

Annotated activities:
- Or4a72 acts causally upstream of or within sensory perception of smell [PMID 14611657]
- Or4a72 acts causally upstream of or within G protein-coupled receptor signaling pathway [PMID 14611657]
- Or4a72 has olfactory receptor activity [PMID 14611657]
Other statements:
- Or4a72 (located in membrane) [PMID 14611657]